A biochemical reaction

Equation
Octanoyl-CoA + Malonyl-[acyl-carrier protein] <=> 3-Oxodecanoyl-[acp] + CoA + CO2

Compounds
- CoA (C00010, C21H36N7O16P3S)
- CO2 (C00011, CO2)
- Malonyl-[acyl-carrier protein] (C01209, C3H3O3SR)
- Octanoyl-CoA (C01944, C29H50N7O17P3S)
- 3-Oxodecanoyl-[acp] (C05753, C10H17O2SR)

Substrate-product pairs
- CoA / Octanoyl-CoA (RC00004)
- Malonyl-[acyl-carrier protein] / 3-Oxodecanoyl-[acp] (RC02888)

The reaction described above: octanoyl-CoA:malonyl-[acyl-carrier protein] C-heptanoyltransferase (decarboxylating, CoA-forming)
KEGG reaction R10172

Enzymes
- beta-ketodecanoyl-[acyl-carrier-protein] synthase (EC 2.3.1.207)

Cross-references
- RHEA: 42267
